Trifunctional purine biosynthetic protein adenosine-3 (gene GART, UniProt P22102, HMDBP00330, locus 21q22.11); also called 5'-phosphoribosylglycinamide transformylase, AIR synthase, AIRS, GAR transformylase, GARS, GART, Glycinamide ribonucleotide synthetase, Phosphoribosyl-aminoimidazole synthetase, Phosphoribosylamine--glycine ligase, Phosphoribosylformylglycinamidine cyclo-ligase, Phosphoribosylglycinamide formyltransferase, Phosphoribosylglycinamide synthetase

Organism: Homo sapiens
Type: enzyme
EC: 6.3.4.13, 6.3.3.1, 2.1.2.2
General function: Involved in catalytic activity
Domains: AIRS (PF00586), AIRS_C (PF02769), Formyl_trans_N (PF00551), GARS_A (PF01071), GARS_C (PF02843), GARS_N (PF02844)

Reactions
Adenosine triphosphate + 2-(formamido)-N(1)-(5-phospho-D-ribosyl)acetamidine = ADP+Phosphate + 5-Aminoimidazole ribonucleotide (experimental data)
10-Formyltetrahydrofolate + Glycineamideribotide = Tetrahydrofolic acid + N(2)-formyl-N(1)-(5-phospho-D-ribosyl)glycinamide (experimental data)
reaction R04144 (experimental data)
Adenosine triphosphate + Phosphoribosylformylglycinamidine = ADP+Phosphate + 5-Aminoimidazole ribonucleotide (experimental data; R04208)
10-Formyltetrahydrofolate + Glycineamideribotide = Tetrahydrofolic acid + 5'-Phosphoribosyl-N-formylglycinamide (experimental data; R04325)
reaction R04326 (experimental data)

Associated metabolites
Dihydropteridine; Tetrahydrofolic acid; Adenosine triphosphate; Glycine; 10-Formyltetrahydrofolate; 5,10-Methenyltetrahydrofolic acid; 5-Phosphoribosylamine; Glycineamideribotide; 5'-Phosphoribosyl-N-formylglycinamide; Phosphoribosylformylglycinamidine; 5-Aminoimidazole ribonucleotide; ADP; Phosphate; Water; 5'-Phosphoribosyl-N-formylglycinamidine; Pemetrexed (PMID 11848474, 11524555, 14596699, 15795320, 12571811, 11252887, 11531245, 11742712, 12023793, 10592235); Acetamidine

Pathways
Adenine phosphoribosyltransferase deficiency (APRT) (SMP00535); Adenosine Deaminase Deficiency (SMP00144); Adenylosuccinate Lyase Deficiency (SMP00167); AICA-Ribosiduria (SMP00168); Azathioprine Action Pathway (SMP00427); Gout or Kelley-Seegmiller Syndrome (SMP00365); IMP biosynthesis via de novo pathway; Lesch-Nyhan Syndrome (LNS) (SMP00364); Mercaptopurine Action Pathway (SMP00428); Mitochondrial DNA depletion syndrome (SMP00536); Molybdenum Cofactor Deficiency (SMP00203); Myoadenylate deaminase deficiency (SMP00537); One carbon pool by folate (map00670); Purine metabolism (map00230); Purine metabolism (map00230); Purine Nucleoside Phosphorylase Deficiency (SMP00210); Thioguanine Action Pathway (SMP00430); Xanthine Dehydrogenase Deficiency (Xanthinuria) (SMP00220); Xanthinuria type I (SMP00512); Xanthinuria type II (SMP00513)

Gene Ontology
Biological process: purine nucleobase metabolic process; purine ribonucleoside monophosphate biosynthetic process; methylation; response to organic substance; organ development; response to inorganic substance; purine nucleobase biosynthetic process; 'de novo' IMP biosynthetic process
Cellular component: cytosol
Component: cell part; intracellular part; cytoplasm
Function: binding; catalytic activity; transferase activity; nucleoside binding; purine nucleoside binding; adenyl nucleotide binding; adenyl ribonucleotide binding; atp binding; ligase activity; ligase activity, forming carbon-nitrogen bonds; transferase activity, transferring one-carbon groups; methyltransferase activity; phosphoribosylglycinamide formyltransferase activity; cyclo-ligase activity; phosphoribosylformylglycinamidine cyclo-ligase activity; phosphoribosylamine-glycine ligase activity; glycine hydroxymethyltransferase activity; hydroxymethyl-, formyl- and related transferase activity
Molecular function: metal ion binding; ATP binding; methyltransferase activity; phosphoribosylamine-glycine ligase activity; phosphoribosylformylglycinamidine cyclo-ligase activity; phosphoribosylglycinamide formyltransferase activity
Process: metabolic process; nitrogen compound metabolic process; cellular nitrogen compound metabolic process; nucleobase, nucleoside, nucleotide and nucleic acid metabolic process; nucleobase, nucleoside and nucleotide metabolic process; nucleoside phosphate metabolic process; nucleotide metabolic process; cellular metabolic process; biosynthetic process; purine nucleotide metabolic process; purine nucleotide biosynthetic process; cellular aromatic compound metabolic process; nucleobase metabolic process; purine nucleoside monophosphate biosynthetic process; purine ribonucleoside monophosphate biosynthetic process; imp biosynthetic process; 'de novo' imp biosynthetic process; purine base metabolic process; purine base biosynthetic process

References
PMID 14702039, PMID 15489334, PMID 15592455, PMID 19608861, PMID 19413330, PMID 18083107, PMID 2147474, PMID 9224613, PMID 2183217, PMID 12450384, PMID 12755606, PMID 16026156